MMP12: pathway-derived functional interactions
Reactome functional interaction network. Organism: Homo sapiens.

MMP12 acts on [activation] PLAUR.
MMP12 acts on [catalysis] ACAN, COL12A1, LAMA3, LAMB3, LAMC2, NID1.
MMP12 is acted on by [activation] PLG.
MMP12 is acted on by [expression control] HOXA9, JUN, SP1.